Organism: Mus musculus

Ligands in cell-cell communication lists:
Dsc1 (Desmocollin-1): listed by CellChatDB v2, ConnectomeDB2025, NicheNet v1; DESMOSOME signalling; cell-cell contact; inferred from the human pair; predicted; PMID 27298358
Dsc2 (Desmocollin-2): listed by CellChatDB v2, ConnectomeDB2025, NicheNet v1; DESMOSOME signalling; cell-cell contact; inferred from the human pair; predicted; PMID 27298358
Dsc3 (Desmocollin-3): listed by ConnectomeDB2025; inferred from the human pair; PMID 27298358
[this receptor] (Desmoglein-2): listed by ConnectomeDB2025; PMID 21098030
Hmgb2 (High mobility group protein B2): listed by NicheNet v1; predicted
Jag2 (Protein jagged-2): listed by NicheNet v1; predicted
Pcdh7: listed by NicheNet v1; predicted

Receptor: Dsg2
Protein name: Desmoglein-2